Regulated entity: NFE2L1
Type: protein
Organism: Homo sapiens
Identifier: Q14494
Protein name: Endoplasmic reticulum membrane sensor NFE2L1

Curated causal relations that act on it:
- GSK3B (Glycogen synthase kinase-3 beta) down-regulates NFE2L1 by phosphorylation at Ser379 (SQDFLLFsPEVESLP).
  Evidence (PMID 23623971; Homo sapiens, neuron): Glycogen synthase kinase 3 regulates expression of nuclear factor-erythroid-2 related transcription factor-1 (nrf1) and inhibits pro-survival function of nrf1